Candidate Homo sapiens genes, from OCR of the figure and alias matching: EGF, GAB1, GRB2, INS, IRS1, IRS2, PAK1, GRB10, PTEN, PDK1, TSC2, TSC1, RHEB, INSR

Caption: A) Compensatory over-activation of signal transduction pathways induced by rapamycin-mediated suppression of negative feedback loops. Rapamycin triggers PI3K activation and Akt phosphorylation at Thr308 and Ser473 via suppression of mTORC1/S6K-mediated phosphorylation of IRS-1 and Sin1 (loop 1). mTORC2-mediated phosphorylation of Akt at Ser473 in response to rapamycin can be further enhanced by eliminating negative crosstalk from S6K (loop 2). Furthermore, mTORC2 negatively feeds back to IRS-1 via control of its stability (loop 3). In some cancer cells, rapalogs also induce MEK/ERK via PI3K- dependent pathway that could involve Rac/PAK1 and/or PDGFR. B) Compensatory over-activation of signal transduction pathways induced by active-site mTOR inhibitors. Active-site mTOR inhibitors which block both mTORC1 and mTORC2, also eliminate feedback loops that restrain PI3K/PDK1 activation. Specifically, these agents disable feedback loops 1, 2, 3, 4, 5, 6 and 10. Active-site mTOR inhibitors enhance Akt phosphorylation at the activation loop (Thr308) and consequently these agents do not completely block Akt activity. Acute exposure of a variety of cell types to active-site mTOR inhibitors induced a striking over-activation of MEK/ERK pathway via a PI3K-independent pathway. Chronic exposure to these agents also disables the negative influence of Akt on FOXO thereby promoting expression of tyrosine kinase receptors and adaptors. For additional details see text. Inhibitory connections are in red. Stimulatory connections are in green. Pathways activated by suppression of negative feedback loops are highlighted in yellow.
Paper: Suppression of feedback loops mediated by PI3K/mTOR induces multiple over-activation of compensatory pathways: an unintended consequence leading to drug resistance. Enrique Rozengurt, et al. Mol Cancer Ther. ;13(11):2477-2488. PMC4222988, F2
Pathway figure: A) Compensatory over-activation of signal transduction pathways induced by rapamycin-mediated suppression of negative feedback loops
